Candidate Homo sapiens genes, from OCR of the figure and alias matching: CASP14, CASP4, CASP9, CASP12, ITCH, MAPK9, GSK3B, CASP1, CASP8, CFLAR, CASP3, MAPK8, GSK3A, MAPK1, FBXW7, CASP10, CASP5, CASP6, CASP7, JUN, MAPK3, CASP2

Caption: (A) JNK2 constitutively represses JNK1-mediated apoptosis. JNK1 is primed to initiate apoptosis which proceeds via the indicated intermediates (see ). c-Jun dissociates from ITCH upon JNK2 depletion, loses S243P (*) and up-regulates its own transcription (•). (B) Distinctive characteristics of components of the MAP kinase pathway operating under basal conditions indicate that the regulation of apoptosis under basal conditions is mechanistically distinct from stress-induced apoptosis.
Paper: Basal Cancer Cell Survival Involves JNK2 Suppression of a Novel JNK1/c-Jun/Bcl-3 Apoptotic Network. Shafiq Uddin Ahmed, et al. PLoS One. 2009;4(10):e7305. PMC2752166, F9
Pathway figure: Basal Cancer Cell Survival Involves JNK2 Suppression of a Novel JNK1/c-Jun/Bcl-3 Apoptotic Network
